# BMS-754807
Type: chemical
Organism: Homo sapiens
Identifier: CHEBI:88339

Targets:
- BMS-754807 (chemical) down-regulates the activity of IGF1R by chemical inhibition. PMID 19996272
- BMS-754807 (chemical) down-regulates IGF1R by chemical inhibition. Other
- BMS-754807 (chemical) down-regulates the activity of INSR by chemical inhibition. PMID 19996272